Reaction: 4-phospho-D-erythronate:NAD+ 2-oxidoreductase
KEGG reaction R04210

## Equation
4-Phospho-D-erythronate + NAD+ <=> 2-Oxo-3-hydroxy-4-phosphobutanoate + NADH + H+

## Compounds
NAD+ (C00003, C21H28N7O14P2)
NADH (C00004, C21H29N7O14P2)
H+ (C00080, H)
4-Phospho-D-erythronate (C03393, C4H9O8P)
2-Oxo-3-hydroxy-4-phosphobutanoate (C06054, C4H7O8P)

## Substrate-product pairs
NAD+ / NADH (RC00001)
4-Phospho-D-erythronate / 2-Oxo-3-hydroxy-4-phosphobutanoate (RC00084)

## Pathways
Vitamin B6 metabolism (map00750)
Metabolic pathways (map01100)
Biosynthesis of cofactors (map01240)

## Modules
Pyridoxal phosphate biosynthesis, erythrose-4P => pyridoxal-P (M00124)

## Enzymes
4-phosphoerythronate dehydrogenase (EC 1.1.1.290)

## Orthologs
erythronate-4-phosphate dehydrogenase (pdxB, K03473): E. coli pdxB

## Cross-references
RHEA: 18832
